naa15b (ZFIN:ZDB-GENE-030131-6031)
Organism: Danio rerio
Type: Gene Ontology causal activity model

Annotated activities:
- naa15b acts causally upstream of or within myotome development [mutant phenotype: PMID 30502388]